Organism: Corynebacterium glutamicum (strain ATCC 13032 / DSM 20300 / JCM 1318 / BCRC 11384 / CCUG 27702 / LMG 3730 / NBRC 12168 / NCIMB 10025 / NRRL B-2784 / 534)

Member: 2-methylcitrate synthase 1, gene prpC1 (Cgl0696), UniProt Q8NSH7, EC 2.3.3.5, 2.3.3.16
  propanoyl-CoA + oxaloacetate + H2O = (2S,3S)-2-methylcitrate + CoA + H(+) [RHEA:23780] PMID:11976302
  oxaloacetate + acetyl-CoA + H2O = citrate + CoA + H(+) [RHEA:16845] PMID:11976302
  Evidence for the pathway: curator inference (PMID:11976302)

Sub-pathway: (S)-malate from fumarate
Step 1 of 1: Fumarate hydratase class II, gene fumC (Cgl1010), UniProt Q8NRN8, EC 4.2.1.2
  (S)-malate = fumarate + H2O [RHEA:12460]
  Location: Cytoplasm
  Evidence for the pathway: by sequence model

Sub-pathway: oxaloacetate from (S)-malate (quinone route)
Step 1 of 1: Malate:quinone oxidoreductase, gene mqo (Cgl2001), UniProt O69282, EC 1.1.5.4
  (S)-malate + a quinone = a quinol + oxaloacetate [RHEA:46012]
  Cofactors: FAD
  Regulation: Activated by lipids.
  Location: Cell membrane; Peripheral membrane protein

Sub-pathway: isocitrate from oxaloacetate
Step 1 of 2: Citrate synthase, gene gltA (Cgl0829), UniProt P42457, EC 2.3.3.16
  oxaloacetate + acetyl-CoA + H2O = citrate + CoA + H(+) [RHEA:16845]
  Regulation: Weakly inhibited by ATP (apparent Ki = 10 mm).
Step 1 of 2: 2-methylcitrate synthase 2, gene prpC2 (Cgl0659), UniProt Q8NSL1, EC 2.3.3.5, 2.3.3.16
  propanoyl-CoA + oxaloacetate + H2O = (2S,3S)-2-methylcitrate + CoA + H(+) [RHEA:23780] PMID:11976302
  oxaloacetate + acetyl-CoA + H2O = citrate + CoA + H(+) [RHEA:16845] PMID:11976302
  Function: Involved in the catabolism of short chain fatty acids (SCFA) via the tricarboxylic acid (TCA)(acetyl degradation route) and via the 2-methylcitrate cycle I (propionate degradation route). Catalyzes the Claisen condensation of propionyl-CoA and oxaloacetate (OAA) to yield 2-methylcitrate (2-MC) and CoA. Also catalyzes the condensation of oxaloacetate with acetyl-CoA but with a lower specificity.
  Evidence for the pathway: curator inference (PMID:11976302)
Step 1 of 2: 2-methylcitrate dehydratase 2, gene prpD2 (Cgl0657), UniProt Q8NSL3, EC 4.2.1.79, 4.2.1.3
  (2S,3S)-2-methylcitrate = 2-methyl-cis-aconitate + H2O [RHEA:17725]
  citrate = D-threo-isocitrate [RHEA:10336]
  Evidence for the pathway: curator inference
Step 2 of 2: Aconitate hydratase A, gene acn (Cgl1540), UniProt Q8NQ98, EC 4.2.1.3, 4.2.1.99
  citrate = D-threo-isocitrate [RHEA:10336] PMID:20647021
  (2S,3R)-3-hydroxybutane-1,2,3-tricarboxylate = 2-methyl-cis-aconitate + H2O [RHEA:17941]
  Cofactors: [4Fe-4S] cluster
  Function: Involved in the catabolism of short chain fatty acids (SCFA) via the tricarboxylic acid (TCA)(acetyl degradation route) and probably via the 2-methylcitrate cycle I (propionate degradation route). Catalyzes the reversible isomerization of citrate to isocitrate via cis-aconitate (PubMed:20647021, PubMed:21984793). Could catalyze the hydration of 2-methyl-cis-aconitate to yield (2R,3S)-2-methylisocitrate. The apo form of AcnA functions as a RNA-binding regulatory protein (By similarity).
  Evidence for the pathway: curator inference (PMID:20647021)

Sub-pathway: succinyl-CoA from 2-oxoglutarate (dehydrogenase route)
Step 1 of 1: Dihydrolipoyl dehydrogenase, gene lpd (Cgl0366), UniProt Q8NTE1, EC 1.8.1.4
  N(6)-[(R)-dihydrolipoyl]-L-lysyl-[protein] + NAD(+) = N(6)-[(R)-lipoyl]-L-lysyl-[protein] + NADH + H(+) [RHEA:15045] PMID:11495999
  Cofactors: FAD
  Location: Cytoplasm
  Function: Lipoamide dehydrogenase is an essential component of the pyruvate dehydrogenase (PDH) and 2-oxoglutarate dehydrogenase (ODH) complexes. Catalyzes the reoxidation of dihydrolipoyl groups which are covalently attached to the lipoate acyltransferase components (E2) of the complexes. Also catalyzes a reversible NADH:NAD(+) transhydrogenation, and is able to transfer electrons from NADH to various redox-active compounds and quinones. May be involved in quinone redox cycling in C.glutamicum.
Step 1 of 1: 2-oxoglutarate dehydrogenase E1/E2 component, gene odhA (Cgl1129), UniProt Q8NRC3, EC 1.2.4.2, 2.3.1.61
  N(6)-[(R)-lipoyl]-L-lysyl-[protein] + 2-oxoglutarate + H(+) = N(6)-[(R)-S(8)-succinyldihydrolipoyl]-L-lysyl-[protein] + CO2 [RHEA:12188] PMID:20675489, PMID:9004499
  N(6)-[(R)-dihydrolipoyl]-L-lysyl-[protein] + succinyl-CoA = N(6)-[(R)-S(8)-succinyldihydrolipoyl]-L-lysyl-[protein] + CoA [RHEA:15213] PMID:20675489
  Cofactors: Mg(2+), thiamine diphosphate
  Regulation: Inhibited by unphosphorylated OdhI, but not by phosphorylated OdhI.
  Function: Catalyzes the E1 and E2 reactions as part of 2-oxoglutarate dehydrogenase (ODH) activity, to convert 2-oxoglutarate to succinyl-CoA and CO(2). OdhA has reductase activity with 2-oxoglutarate but does not react with pyruvate, and also displays transsuccinylase but no transacetylase activity. Since OdhA is not lipoylated, the succinyltransferase activity of its E2 domain is dependent on lipoyl residues of the acetyltransferase AceF.

Sub-pathway: succinate from succinyl-CoA (ligase route)
Step 1 of 1: Succinate--CoA ligase [ADP-forming] subunit beta, gene sucC (Cgl2566), UniProt Q8NMK7, EC 6.2.1.5
  succinyl-CoA + ADP + phosphate => succinate + ATP + CoA [RHEA:17661]
  succinyl-CoA + GDP + phosphate => GTP + succinate + CoA [RHEA:22120]
  Cofactors: Mg(2+)
  Evidence for the pathway: by sequence model

Pathway: tricarboxylic acid cycle (carbohydrate metabolism) in Corynebacterium glutamicum (strain ATCC 13032 / DSM 20300 / JCM 1318 / BCRC 11384 / CCUG 27702 / LMG 3730 / NBRC 12168 / NCIMB 10025 / NRRL B-2784 / 534).
